Pathway figure: BCR-ABL levels govern engagement and evasion of tumor suppression in hematopoietic precursors, thereby controlling CML transformation
Paper: Maintaining Low BCR-ABL Signaling Output to Restrict CML Progression and Enable Persistence. Andreas Burchert. Curr Hematol Malig Rep. 2014;9(1):9-16. PMC3930845, Fig. 1

Caption: BCR-ABL levels govern engagement and evasion of tumor suppression in hematopoietic precursors, thereby controlling CML transformation. In normal hematopoietic stem cells, p53 negatively regulates self-renewal and p53 pathway activation is suppressed (left). During CML evolution, increasing BCR-ABL expression level must be tolerated (middle) by adjustment of pathways that suppress Arf-p53 activation (arm A), or by alternatively mutating the Arf-p53 checkpoint to resolve a pressure on this pathway (arm B). The consequence of both scenarios (arm A or B) would be tolerance of high-level BCR-ABL, which results in BCR-ABL overexpression induced transformation and CML progression
